# sRNA antisense regulator of ShoB protein
KEGG ortholog K18872
Symbol: ohsC

Genes in model organisms:
Escherichia coli K-12 MG1655: ohsC
